RHEA:47300: oxidized [electron-transfer flavoprotein] + (9Z)-octadecenoyl-CoA + H(+) = (2E,9Z)-octadecadienoyl-CoA + reduced [electron-transfer flavoprotein]

Left side:
- oxidized [electron-transfer flavoprotein]: GENERIC:10685; reactive part FAD (CHEBI:57692)
- (9Z)-octadecenoyl-CoA [oleoyl-CoA(4−)]: CHEBI:57387; formula C39H64N7O17P3S, charge -4; SMILES CCCCCCCC/C=C\CCCCCCCC(=O)SCCNC(=O)CCNC(=O)[C@H](O)C(C)(C)COP(=O)([O-])OP(=O)([O-])OC[C@H]1O[C@@H](n2cnc3c(N)ncnc32)[C@H](O)[C@@H]1OP(=O)([O-])[O-]
- H(+) [hydron]: CHEBI:15378; formula H, charge 1; SMILES [H+]
Right side:
- (2E,9Z)-octadecadienoyl-CoA [(2E,9Z)-octadecadienoyl-CoA(4−)]: CHEBI:77553; formula C39H62N7O17P3S, charge -4; SMILES CCCCCCCC/C=C\CCCCC/C=C/C(=O)SCCNC(=O)CCNC(=O)[C@H](O)C(C)(C)COP(=O)([O-])OP(=O)([O-])OC[C@H]1O[C@@H](n2cnc3c(N)ncnc32)[C@H](O)[C@@H]1OP(=O)([O-])[O-]
- reduced [electron-transfer flavoprotein]: GENERIC:10686; reactive part FADH2 (CHEBI:58307)
Reaction SMILES (left to right): CC1=CC2=C(C=C1C)N(C[C@H](O)[C@H](O)[C@H](O)COP(=O)([O-])OP(=O)([O-])OC[C@H]1O[C@@H](N3C=NC4=C3N=CN=C4N)[C@H](O)[C@@H]1O)C1=NC(=O)[N-]C(=O)C1=N2.CCCCCCCC/C=C\CCCCCCCC(=O)SCCNC(=O)CCNC(=O)[C@H](O)C(C)(C)COP(=O)([O-])OP(=O)([O-])OC[C@H]1O[C@@H](N2C=NC3=C2N=CN=C3N)[C@H](O)[C@@H]1OP(=O)([O-])[O-].[H+]>>CCCCCCCC/C=C\CCCCC/C=C/C(=O)SCCNC(=O)CCNC(=O)[C@H](O)C(C)(C)COP(=O)([O-])OP(=O)([O-])OC[C@H]1O[C@@H](N2C=NC3=C2N=CN=C3N)[C@H](O)[C@@H]1OP(=O)([O-])[O-].CC1=CC2=C(C=C1C)N(C[C@H](O)[C@H](O)[C@H](O)COP(=O)([O-])OP(=O)([O-])OC[C@H]1O[C@@H](N3C=NC4=C3N=CN=C4N)[C@H](O)[C@@H]1O)C1=C(N2)C(=O)NC(=O)N1
Status: approved, chemically balanced.
Gene Ontology function: GO:0004466 long-chain fatty acyl-CoA dehydrogenase activity
Specific form of: a long-chain 2,3-saturated fatty acyl-CoA + oxidized [electron-transfer flavoprotein] + H(+) = a long-chain (2E)-enoyl-CoA + reduced [electron-transfer flavoprotein] (RHEA:17721)

Enzymes curated in Swiss-Prot (13 proteins, 6 organisms):
- Homo sapiens (Human): ACADL, Long-chain specific acyl-CoA dehydrogenase, mitochondrial (P28330; physiological direction left-to-right; experimental; PMID:17564966); ACADVL, Very long-chain acyl-CoA dehydrogenase, mitochondrial (P49748; physiological direction left-to-right; experimental; PMID:17564966); ACAD9, Complex I assembly factor ACAD9, mitochondrial (Q9H845; physiological direction left-to-right; experimental; PMID:16020546, PMID:17564966, PMID:24158852)
- Rattus norvegicus (Rat): Acad9, Complex I assembly factor ACAD9, mitochondrial (B1WC61; physiological direction left-to-right; by similarity); Acadl, Long-chain specific acyl-CoA dehydrogenase, mitochondrial (P15650; physiological direction left-to-right; experimental; PMID:3968063); Acadvl, Very long-chain specific acyl-CoA dehydrogenase, mitochondrial (P45953; physiological direction left-to-right; by similarity)
- Bos taurus (Bovine): ACADVL, Very long-chain specific acyl-CoA dehydrogenase, mitochondrial (P48818; physiological direction left-to-right; by similarity)
- Macaca fascicularis (Crab-eating macaque) (Cynomolgus monkey): ACADL, Long-chain specific acyl-CoA dehydrogenase, mitochondrial (Q60HI0; physiological direction left-to-right; by similarity); ACADVL, Very long-chain specific acyl-CoA dehydrogenase, mitochondrial (Q8HXY7; physiological direction left-to-right; by similarity)
- Mus musculus (Mouse): Acadvl, Very long-chain specific acyl-CoA dehydrogenase, mitochondrial (P50544; physiological direction left-to-right; by similarity); Acadl, Long-chain specific acyl-CoA dehydrogenase, mitochondrial (P51174; physiological direction left-to-right; by similarity); Acad9, Complex I assembly factor ACAD9, mitochondrial (Q8JZN5; physiological direction left-to-right; by similarity)
- Sus scrofa (Pig): ACADL, Long-chain specific acyl-CoA dehydrogenase, mitochondrial (P79274; physiological direction left-to-right; by similarity)

Literature: PMID:16020546, PMID:17374501
